A compound

Properties
Formula: C21H22N2O3
Exact mass: 350.1630
Mol weight: 350.41

Reactions
this compound + H2O <=> 16-Epivellosimine + CO2 + Methanol (R05825, EC 3.1.1.78)
(19E)-Geissoschizine + [Reduced NADPH---hemoprotein reductase] + Oxygen <=> this compound + [Oxidized NADPH---hemoprotein reductase] + 2 H2O (R05829, EC 1.14.19.81, 1.14.14.-)

Pathways
Indole alkaloid biosynthesis (map00901)
Metabolic pathways (map01100)
Biosynthesis of secondary metabolites (map01110)

Modules
Ajmaline biosynthesis, geissoschizine => ajmaline (M00979)

Classification
Phytochemical compounds > Alkaloids > Alkaloids derived from tryptophan and anthranilic acid > Indole alkaloids

Name of this compound: Polyneuridine aldehyde
KEGG compound C11632

Cross-references
PubChem: 13797
ChEBI: 16829
J-GLOBAL: J2.775.679D
